# HDAC7 (histone deacetylase 7)

Organism: Homo sapiens
Source: OmniPath curated transcription factor targets

Targets, with the resources that list them (13):
- ACTN4 (actinin alpha 4): CollecTRI, TRRUST; PMID 16980305
- AKAP12 (A-kinase anchoring protein 12): CollecTRI, TRRUST; PMID 22584896
- CDKN1A (cyclin dependent kinase inhibitor 1A): CollecTRI, TRRUST; PMID 20693714
- CYP7A1 (cytochrome P450 family 7 subfamily A member 1): CollecTRI, TRRUST; PMID 17654698
- ESR1 (estrogen receptor 1): CollecTRI, TRRUST; PMID 21078666
- HDC (histidine decarboxylase): CollecTRI, TRRUST; PMID 17827213
- HIF1A (hypoxia inducible factor 1 subunit alpha): CollecTRI, TRRUST; PMID 20693714, 22172637
- MAML1 (mastermind like transcriptional coactivator 1): CollecTRI, TRRUST; PMID 20203086
- MEF2A (myocyte enhancer factor 2A): CollecTRI, TRRUST; PMID 11585834
- MEF2C (myocyte enhancer factor 2C): CollecTRI, TRRUST; PMID 11585834
- MEF2D (myocyte enhancer factor 2D): CollecTRI, TRRUST; PMID 11585834
- MMP10 (matrix metallopeptidase 10): CollecTRI, TRRUST; PMID 16873063, 20693714
- NR4A1 (nuclear receptor subfamily 4 group A member 1): CollecTRI, TRRUST; PMID 15623513
